Igdcc4 mouse PMID:34871331
Organism: Mus musculus
Type: Gene Ontology causal activity model

Steps, upstream to downstream:
1. activity of Ift80 [PMID 34871331]
   is causally upstream of or within response to virus [PMID 34871331]
2. activity of Ift80 [PMID 34871331]
   is causally upstream of or within step 3 (viral genome replication) [PMID 34871331]
3. viral genome replication
   occurs in: turbinate bone [PMID 34871331]; lung [PMID 34871331]
4. activity of Ift80 [PMID 34871331]
   is causally upstream of or within endocytosis involved in viral entry into host cell [PMID 34871331]
5. activity of Ift80 [PMID 34871331]
   is causally upstream of or within regulation by virus of viral protein levels in host cell [PMID 34871331]
6. activity of Ift80 [PMID 34871331]
   occurs in: protein-containing complex [PMID 34871331]

Gene products: Ift80